Reaction: (-)-cyclopeptine + 2 2-oxoglutarate + 2 O2 = 2 CO2 + (-)-cyclopenine + 2 succinate + H2O
Mass and charge balanced.

The same reaction in each source database:
- MetaCyc: cyclopeptine + 2 2-oxoglutarate + 2 dioxygen => (-)-cyclopenine + 2 succinate + 2 CO2 + H2O

Names: (-)-cyclopenine synthase
EC numbers: 1.14.11.81 ((-)-cyclopenine synthase)
Source identifiers: MetaCyc RXN-23372
MetaNetX MNXR200007
